A compound

[Properties]
- Formula: C20H28O4
- Exact mass: 332.1988
- Mol weight: 332.43

[Reactions]
- Gibberellin A12 aldehyde + [Reduced NADPH---hemoprotein reductase] + Oxygen <=> this compound + [Oxidized NADPH---hemoprotein reductase] + H2O (R06297, EC 1.14.14.107)
- this compound + 2-Oxoglutarate + Oxygen <=> Gibberellin A15 open lactone + Succinate + CO2 (R06322, EC 1.14.11.12)
- this compound <=> Gibberellin A53 (R06329)
- this compound <=> Gibberellin A14 (R06333)
- Kaur-16-en-18-oic acid + 3 [Reduced NADPH---hemoprotein reductase] + 3 Oxygen <=> this compound + 3 [Oxidized NADPH---hemoprotein reductase] + 4 H2O (R10067, EC 1.14.14.107, 1.14.13.79)

[Pathways]
- Diterpenoid biosynthesis (map00904)
- Metabolic pathways (map01100)
- Biosynthesis of secondary metabolites (map01110)

[Modules]
- Gibberellin A12 biosynthesis, plants, GAPP => GA12 (M00927)
- Gibberellin A4/A1 biosynthesis, plants, GA12/GA53 => GA4/GA1 (M00928)

[Classification]
- Lipids > PR  Prenol lipids > PR01 Isoprenoids > PR0104 C20 isoprenoids (diterpenes) > PR010417 Gibberellins
- Phytochemical compounds > Terpenoids > Diterpenoids (C20) > Gibberellins

This compound is Gibberellin A12.
KEGG compound C11857

[Cross-references]
- CAS: 1164-45-0
- PubChem: 14019
- ChEBI: 30088
- LIPIDMAPS: LMPR0104170014
- KNApSAcK: C00000012
- J-GLOBAL: J4.741D
